3,4-dihydroxy-9,10-secoandrosta-1,3,5(10)-triene-9,17-dione:oxygen 4,5-oxidoreductase (decyclizing)
KEGG reaction R04597

Equation
3,4-Dihydroxy-9,10-secoandrosta-1,3,5(10)-triene-9,17-dione + Oxygen <=> 3-Hydroxy-5,9,17-trioxo-4,5:9,10-disecoandrosta-1(10),2-dien-4-oate

Compounds
Oxygen (C00007, O2)
3,4-Dihydroxy-9,10-secoandrosta-1,3,5(10)-triene-9,17-dione (C04793, C19H24O4)
3-Hydroxy-5,9,17-trioxo-4,5:9,10-disecoandrosta-1(10),2-dien-4-oate (C04844, C19H24O6)

Substrate-product pairs
3,4-Dihydroxy-9,10-secoandrosta-1,3,5(10)-triene-9,17-dione / 3-Hydroxy-5,9,17-trioxo-4,5:9,10-disecoandrosta-1(10),2-dien-4-oate (RC01610)

Pathways
Steroid degradation (map00984)
Metabolic pathways (map01100)
Microbial metabolism in diverse environments (map01120)
Degradation of aromatic compounds (map01220)

Enzymes
3,4-dihydroxy-9,10-secoandrosta-1,3,5(10)-triene-9,17-dione 4,5-dioxygenase (EC 1.13.11.25)

Orthologs
3,4-dihydroxy-9,10-secoandrosta-1,3,5(10)-triene-9,17-dione 4,5-dioxygenase (hsaC, K16049)

Cross-references
RHEA: 21355 43899
